MNXR189147: reaction in the MetaNetX namespace

Reaction: Cyclic 2,3-bisphospho-D-glycerate (MNXM1103517) + ADP (MNXM40333) + phosphate (MNXM9) = ATP (MNXM3) + (2R)-2,3-bisphosphoglycerate (MNXM892)
Not balanced or not checked.
EC numbers: 4.6.1.-

The same reaction in each source database:
- BiGG CDPGS: ADP C10H12N5O10P2 + Phosphate + Cyclic 2,3-bisphospho-D-glycerate = ATP C10H12N5O13P3 + H+ + 2 3 Disphospho D glycerate C3H3O10P2
